Pathway figure: Signaling pathways in EGF-induced AREG mRNA expression
Paper: Epidermal growth factor (EGF) receptor-ligand based molecular staging predicts prognosis in head and neck squamous cell carcinoma partly due to deregulated EGF- induced amphiregulin expression. Jian Gao, et al. J Exp Clin Cancer Res. 2016;35:151. PMC5037594, F7
Text mining of the figure suggests these Homo sapiens genes: EGF, EGFR, AREG

Caption: Signaling pathways in EGF-induced AREG mRNA expression. EGF-induced AREG expression was mediated by the extracellular signal-regulated kinase 1/2 (ERK1/2) in three cell lines, however only partially in the C12 and E10. AREG induction was seemingly mediated through an additional, unknown pathway (denoted “?”) in these cell lines. The two stress MAPKs negatively regulated the EGF-induced AREG expression, p38 in the C12 and E10 cell lines, and JNK in the D2 and E10 cell lines. Additionally, EGF-induced AREG expression was negatively regulated by PI3K in all three cell lines
